# The Ca2+:Cation Antiporter (CaCA) Family (TC 2.A.19)

Transporter Classification Database family. Class 2: Electrochemical Potential-driven Transporters; subclass 2.A: Porters (uniporters, symporters, antiporters). Superfamily: Cation Diffusion Facilitator (CDF) Superfamily.

Proteins of the CaCA (NCX) family are found ubiquitously, having been identified in animals, plants, yeast, archaea and divergent bacteria. They exhibit widely divergent sequences, and several have been shown to have arisen by a tandem intragenic duplication event (Saier et al., 1999). These nine-TMS proteins, widely distributed in the brain and in the heart, work bidirectionally. When they operate in the forward mode, they couple the extrusion of one Ca2+ to the influx of three Na+ ions, but when it operate in the reverse mode, three Na+ are extruded while one Ca2+ enters the cells. Different isoforms of NCX, named NCX1, NCX2, and NCX3, have been described in the brain, whereas only, NCX1, has been found in the heart (Annunziato et al. 2004). During the alternating-access transition, ions remain bound in the center of the protein. At the same time, two pseudo-symmetric helices slide across the lipid bilayer, opening a pathway to the binding sites from one side of the membrane while occluding access from the other (Marinelli and Faraldo-Gómez 2023). The alternating access transition requires the binding of either three Na + or one Ca + ion, as only in these occupancy states, the occluded intermediate conformations are energetically accessible. Thus, at the molecular level, the emergence of selective and active transport in this class of transporters is in agreement with the well-established 3Na+:1Ca+ stoichiometry (Marinelli and Faraldo-Gómez 2023).

The most conserved portions of this repeat element, α1 and α2, are found in putative TMSs 2-3 and TMSs 7-8 in the model of Iwamoto et al. (1999). These sequences are important for transport function and may form an intramembranous pore/loop-like structure. These carriers function primarily in Ca2+ extrusion (DiPolo and Beauge, 2006). The human Na+:Ca2+ exchangers, when defective, can cause neurodegenerative disorders (Gomez-Villafuertes et al., 2007). Allosteric activation of NCX involves the binding of cytosolic Ca2+ to regulatory domains CBD1 and CBD2 (Giladi and Khananshvili 2013). NCXs are involved in neurodegeneration and remyelination failure in demyelinating diseases (Boscia et al. 2020).

The CaCA superfamily is composed of five families: K+-independent Na+/Ca2+ exchangers (NCXs), cation/Ca2+ exchangers (CCXs), YbrG transporters and cation exchangers (CAXs). Phylogenetic and alignment studies indicate that one of the mammalian NCKXs, NCKX6 (2.A.19.4.4), and its related proteins form a unique group, designated cation/Ca2+ exchangers (CCXs) (Cai and Lytton, 2004). Cytoplasmic Ca2+ regulates dimeric Na+/Ca2+ exchangers (NCX) by binding to two adjacent Ca2+-binding domains (CBD1 and CBD2) located in the large intracellular loop between transmembrane segments 5 and 6, and produces structural rearrangements (John et al., 2011). All NCX proteins encoded in the genomes of rice and Arabidopsis have been studied with respect to their phylogeny, domain architecture and expression profiles across different tissues, at various developmental stages and under stress conditions (Singh et al. 2015).

Members of the CaCA family vary in size from 302 amino acyl residues (Methanococcus jannaschii) to 1199 residues (Bos taurus). Even within the animal kingdom, they vary in size from 461 to 1199 residues. The bacterial and archaeal proteins are in general smaller than the eukaryotic proteins (Chung et al., 2001). They have been suggested to traverse the membrane 9 (mammals) or 10 (bacteria) times as α-helical spanners, but some plant homologues (Cax1 and Cax2) exhibit 11 putative TMSs. The E. coli ChaB (YrbG) homologue has been found to have 10 TMSs with both the N- and C-termini localized to the periplasm. Each homologous half of the internally duplicated protein has 5 TMSs with opposite orientation in the membrane (Saaf et al., 2001). This orientation seems to be stabilized by the presence of positively charged residues in the cytoplasmic loops.

The mammalian cardiac muscle homologue probably has 9 TMSs. The N-terminus of this protein is believed to be extracellular, while the C-terminus is intracellular (Iwamoto et al., 1999). A large central loop is not required for transport function and plays a role in regulation. In the preferred 9 TMS model for this mammalian protein, the polypeptide chain loops into the membrane after TMS 2 and after TMS 7. The large central loop separates TMS 5 from TMS 6. TMS 2 and the following loop show sequence similarity to TMS 7 and its loop. TMS 7 may be close to TMSs 2 and 3 in the 3-D structure of the protein (Qui et al., 2001).

The Na+:Ca2+ exchanger plays a central role in cardiac contractility by maintaining Ca2+ homeostasis. Two Ca2+-binding domains, CBD1 and CBD2, located in a large intracellular loop, regulate activity of the exchanger. Ca2+ binding to these regulatory domains activates the transport of Ca2+ across the plasma membrane. The structure of CBD1 shows four Ca2+ ions arranged in a tight planar cluster. The structure of CBD2 in the Ca2+-bound (1.7-Å resolution) and -free (1.4-Å resolution) conformations shows (like CBD1) a classical Ig fold but coordinates only two Ca2+ ions in primary and secondary Ca2+ sites. In the absence of Ca2+, Lys585 stabilizes the structure by coordinating two acidic residues (Asp552 and Glu648), one from each of the Ca2+-binding sites, and prevents protein unfolding (Besserer et al., 2007).

All of the characterized animal proteins catalyze Ca2+:Na+ exchange although some also transport K+. The NCX plasma membrane proteins exchange 3 Na+ for 1 Ca2+ (i.e., 2.A.19.3). Mammalian Na2+/Ca2+ exchangers exist as three isoforms NCX1-3 which are about 70% identical to each other. The NCKX exchangers exchange 1 Ca2+ plus 1 K+ for four Na+ (i.e., 2.A.19.4). The myocyte NCX1.1 splice variant catalyzes Ca2+ extrusion during cardiac relaxation and may catalyze Ca2+ influx during contraction. The E. coli ChaA protein catalyzes Ca2+:H+ antiport but may also catalyze Na+:H+ antiport slowly. All remaining well-characterized members of the family catalyze Ca2+:H+ exchange.

The Na+/Ca2+ exchanger, NCX1 (TC #2.A.19.3.1), is a plasma membrane protein that regulates intracellular Ca2+ levels in cardiac myocytes. Transport activity is regulated by Ca2+, and the primary Ca2+ sensor (CBD1) is located in a large cytoplasmic loop connecting two transmembrane helices. The high-affnity binding of Ca2+ to the CBD1 sensory domain results in conformational changes that stimulate the exchanger to extrude Ca2+. A crystal structure of CBD1 at 2.5Å resolution reveals a novel Ca2+ binding site consisting of four Ca2+ ions arranged in a tight planar cluster. This intricate coordination pattern for a Ca2+ binding cluster is indicative of a highly sensitive Ca2+ sensor and may represent a general platform for Ca2+ sensing Nicoll et al., 2006).

Transmembrane Ca2+ influx is essential to the proper functioning of the central clock in the suprachiasmatic nucleus (SCN). In SCN neurons, the clearance of somatic Ca2+ following depolarization-induced Ca2+ transients involves Ca2+ extrusion via Na+/Ca2+ exchanger (NCX) and mitochondrial Ca2+ buffering. Cheng et al. 2019 showed an important role of intracellular Na+ in the regulation of [Ca2+]i in these neurons. The effect of Na+ loading on [Ca2+]i was determinedwith the Na+ ionophore monensin and the cardiac glycoside ouabain to block Na+/K+-ATPase (NKA).The results showed that in spite of opposite effects on spontaneous firing and basal [Ca2+], both monensin and ouabain induced Na+ loading, and increased the peak amplitude, slowed the fast decay rate, and enhanced the slow decay phase of 20 mM K+-evoked Ca2+ transients (Cheng et al. 2019).

The phylogenetic tree for the CaCA family reveals at least six major branches (Saier et al., 1999). Two clusters consist exclusively of animal proteins, a third contains several bacterial and archaeal proteins, a fourth possesses yeast, plant and blue green bacterial homologues, the fifth contains only the ChaA Ca2+:H+ antiporter of E. coli and the sixth contains only one distant S. cerevisiae homologue of unknown function. Several homologues may be present in a single organism. This fact and the shape of the tree suggest either that isoforms of these proteins arose by gene duplication before the three domains of life split off from each other or that horizontal gene transfer has occurred between these domains (Saier et al., 1999).

Prokaryotic CaCAs contain only the transmembrane domain and is self-sufficient as an active ion transporter, but the eukaryotic NCX proteins possesses in addition, a large intracellular loop that senses intracellular calcium signals and controls the activation of ion transport across the membrane. This provides a necessary layer of regulation for the more complex function. The Ca2+ sensor in the intracellular loop (the Ca2+-binding domain (CBD12)) signals, and allosteric intracellular Ca2+ binding propagates a signal. Another structured domain that is N-terminal to CBD12 in the intracellular loop has two tandem long α-helices, connected by a short linker. It forms a stable cross-over two-helix bundle, resembling an 'awareness ribbon' (Yuan et al. 2018).

During the alternating-access transition, ions remain bound in the center of the protein (Marinelli and Faraldo-Gómez 2023). At the same time, two pseudo-symmetric helices slide across the lipid bilayer, opening a pathway to the binding sites from one side of the membrane while occluding access from the other. Additional simulations demonstrate that the alternating access transition requires the binding of either three Na+ or one Ca+ ion, as only in these occupancy states the occluded intermediate conformations are energetically accessible (Marinelli and Faraldo-Gómez 2023).

Homologues from several cyanobacteria play important roles in salt tolerance (Waditee et al., 2004).

The generalized transport reaction catalyzed by proteins of the CaCA family is:

Ca2+ (in) + [nH+ or nNa+ (out)] ⇌ Ca2+ (out) + [nH+ or nNa+] (in)